# ITPR1 activating mutation
KEGG variant 3708v1, Homo sapiens
Type: Gain of function
Gene: ITPR1  inositol 1,4,5-trisphosphate-gated calcium channel ITPR1 isoform 4

[Variations]
* mutation V1547M; ClinVar: 39571; dbSNP: rs397514535
* mutation N587D; ClinVar: 39572; dbSNP: rs397514536

[Networks]
* Spinocerebellar ataxia (nt06462)
* Pathways of neurodegeneration (nt06466)
* Calcium signaling (nt06528)

[Diseases]
* Spinocerebellar ataxia (SCA) (H00063)

[References]
* Klar J et al. A missense variant in ITPR1 provides evidence for autosomal recessive SCA29 with asymptomatic cerebellar hypoplasia in carriers. Eur J Hum Genet 25:848-853 (2017) doi:10.1038/ejhg.2017.54
* Zambonin JL et al. Spinocerebellar ataxia type 29 due to mutations in ITPR1: a case series and review of this emerging congenital ataxia. Orphanet J Rare Dis 12:121 (2017) doi:10.1186/s13023-017-0672-7
* Tada M et al. Roles of inositol 1,4,5-trisphosphate receptors in spinocerebellar ataxias. Neurochem Int 94:1-8 (2016) doi:10.1016/j.neuint.2016.01.007
* Huang L et al. Missense mutations in ITPR1 cause autosomal dominant congenital nonprogressive spinocerebellar ataxia. Orphanet J Rare Dis 7:67 (2012) doi:10.1186/1750-1172-7-67
